A mathematical model (Mammalia)

Compartments: cell (size 1) GO:0005623

Species
- Mdm2: initial 5; UniProt Q00987 MDM2
- p53: initial 5; UniProt P04637 TP53
- Mdm2_p53: initial 95; UniProt Q00987 MDM2; UniProt P04637 TP53
- Mdm2_mRNA: initial 10; UniProt Q00987 MDM2
- p53_mRNA: initial 10; UniProt P04637 TP53
- ATMA: initial 0; UniProt Q13315 ATM
- ATMI: initial 200; UniProt Q13315 ATM
- p53_P: initial 0; UniProt P04637 TP53
- Mdm2_P: initial 0; UniProt Q00987 MDM2
- IR: initial 0
- ROS: initial 0; CHEBI:26523
- basalROS: initial 10; CHEBI:26523
- damDNA: initial 0; CHEBI:16991
- E1: initial 100; InterPro IPR000011
- E2: initial 100; InterPro IPR000608
- E1_Ub: initial 0; UniProt P62988 UBA52; InterPro IPR000011
- E2_Ub: initial 0; UniProt P62988 UBA52; InterPro IPR000608
- Proteasome: initial 500; GO:0000502
- Ub: initial 4000; UniProt P62988 UBA52
- p53DUB: initial 200; InterPro IPR001394
- Mdm2DUB: initial 200; InterPro IPR001394
- DUB: initial 200; InterPro IPR001394
- Mdm2_p53_Ub: initial 0; UniProt Q00987 MDM2; UniProt P04637 TP53; UniProt P62988 UBA52
- Mdm2_p53_Ub2: initial 0; UniProt Q00987 MDM2; UniProt P04637 TP53; UniProt P62988 UBA52
- Mdm2_p53_Ub3: initial 0; UniProt Q00987 MDM2; UniProt P04637 TP53; UniProt P62988 UBA52
- Mdm2_p53_Ub4: initial 0; UniProt Q00987 MDM2; UniProt P04637 TP53; UniProt P62988 UBA52
- Mdm2_P1_p53_Ub4: initial 0; UniProt Q00987 MDM2; UniProt P04637 TP53; UniProt P62988 UBA52
- Mdm2_Ub: initial 0; UniProt Q00987 MDM2; UniProt P62988 UBA52
- Mdm2_Ub2: initial 0; UniProt Q00987 MDM2; UniProt P62988 UBA52
- Mdm2_Ub3: initial 0; UniProt Q00987 MDM2; UniProt P62988 UBA52
- Mdm2_Ub4: initial 0; UniProt Q00987 MDM2; UniProt P62988 UBA52
- Mdm2_P_Ub: initial 0; UniProt Q00987 MDM2; UniProt P62988 UBA52
- Mdm2_P_Ub2: initial 0; UniProt Q00987 MDM2; UniProt P62988 UBA52
- Mdm2_P_Ub3: initial 0; UniProt Q00987 MDM2; UniProt P62988 UBA52
- Mdm2_P_Ub4: initial 0; UniProt Q00987 MDM2; UniProt P62988 UBA52
- p53_Ub4_Proteasome: initial 0; UniProt P04637 TP53; UniProt P62988 UBA52; GO:0000502
- Mdm2_Ub4_Proteasome: initial 0; UniProt Q00987 MDM2; UniProt P62988 UBA52; GO:0000502
- Mdm2_P_Ub4_Proteasome: initial 0; UniProt Q00987 MDM2; UniProt P62988 UBA52; GO:0000502
- GSK3b: initial 500; UniProt P49841 GSK3B
- GSK3b_p53: initial 0; UniProt P49841 GSK3B; UniProt P04637 TP53
- GSK3b_p53_P: initial 0; UniProt P49841 GSK3B; UniProt P04637 TP53
- Abeta: initial 0; UniProt P05067 APP
- AggAbeta_Proteasome: initial 0; UniProt P05067 APP; GO:0000502
- AggAbeta: initial 0; UniProt P05067 APP
- AbetaPlaque: initial 0; UniProt P05067 APP
- Tau: initial 0; InterPro IPR002955
- Tau_P1: initial 0; InterPro IPR002955
- Tau_P2: initial 0; InterPro IPR002955
- MT_Tau: initial 100; InterPro IPR015562
- AggTau: initial 0; InterPro IPR002955
- AggTau_Proteasome: initial 0; InterPro IPR002955; GO:0000502
- Proteasome_Tau: initial 0; InterPro IPR002955; GO:0000502
- PP1: initial 50; UniProt P62136 PPP1CA
- NFT: initial 0; InterPro IPR002955
- ATP: initial 10000; fixed; CHEBI:15422
- ADP: initial 1000; fixed; CHEBI:16761
- AMP: initial 1000; fixed; CHEBI:16027; KEGG C00020
- Source: initial 1; fixed
- Sink: initial 0; fixed

Reactions
1. p53mRNASynthesis (transcription): Source => p53_mRNA
   rate = ksynp53mRNA * Source
   GO:0006351
2. p53mRNADegradation (degradation): p53_mRNA => Sink
   rate = kdegp53mRNA * p53_mRNA
   GO:0009056
3. Mdm2Synthesis (production): Mdm2_mRNA => Mdm2_mRNA + Mdm2
   rate = ksynMdm2 * Mdm2_mRNA
   GO:0006412
4. Mdm2mRNASynthesis1 (transcription): p53 => p53 + Mdm2_mRNA
   rate = ksynMdm2mRNA * p53
   GO:0006351
5. Mdm2mRNASynthesis2 (transcription): p53_P => p53_P + Mdm2_mRNA
   rate = ksynMdm2mRNA * p53_P
   GO:0006351
6. Mdm2mRNASynthesis3 (transcription): GSK3b_p53 => GSK3b_p53 + Mdm2_mRNA
   rate = ksynMdm2mRNAGSK3bp53 * GSK3b_p53
   GO:0006351
7. Mdm2mRNASynthesis4 (transcription): GSK3b_p53_P => GSK3b_p53_P + Mdm2_mRNA
   rate = ksynMdm2mRNAGSK3bp53 * GSK3b_p53_P
   GO:0006351
8. Mdm2mRNADegradation: Mdm2_mRNA => Sink
   rate = kdegMdm2mRNA * Mdm2_mRNA
   GO:0009056
9. P53Mdm2Binding (protein complex formation): p53 + Mdm2 => Mdm2_p53
   rate = kbinMdm2p53 * p53 * Mdm2
   GO:0006461
10. P53Mdm2Release (dissociation): Mdm2_p53 => p53 + Mdm2
   rate = krelMdm2p53 * Mdm2_p53
   GO:0043241
11. GSK3p53Binding (protein complex formation): GSK3b + p53 => GSK3b_p53
   rate = kbinGSK3bp53 * GSK3b * p53
   GO:0006461
12. GSK3p53Release (dissociation): GSK3b_p53 => GSK3b + p53
   rate = krelGSK3bp53 * GSK3b_p53
   GO:0043241
13. GSK3p53PBinding (protein complex formation): GSK3b + p53_P => GSK3b_p53_P
   rate = kbinGSK3bp53 * GSK3b * p53_P
   GO:0006461
14. GSK3_p53PRelease (dissociation): GSK3b_p53_P => GSK3b + p53_P
   rate = krelGSK3bp53 * GSK3b_p53_P
   GO:0043241
15. E1UbBinding (protein complex formation): E1 + Ub + ATP => E1_Ub + AMP
   rate = kbinE1Ub * E1 * Ub * ATP / (5000 + ATP)
   GO:0006461
16. E2UbBinding (protein complex formation): E2 + E1_Ub => E2_Ub + E1
   rate = kbinE2Ub * E2 * E1_Ub
   GO:0006461
17. Mdm2Ubiquitination (protein complex formation): Mdm2 + E2_Ub => Mdm2_Ub + E2
   rate = kMdm2Ub * Mdm2 * E2_Ub
   GO:0016567
18. Mdm2polyUbiquitination1 (protein complex formation): Mdm2_Ub + E2_Ub => Mdm2_Ub2 + E2
   rate = kMdm2PolyUb * Mdm2_Ub * E2_Ub
   GO:0016567
19. Mdm2polyUbiquitination2 (protein complex formation): Mdm2_Ub2 + E2_Ub => Mdm2_Ub3 + E2
   rate = kMdm2PolyUb * Mdm2_Ub2 * E2_Ub
   GO:0016567
20. Mdm2polyUbiquitination3 (protein complex formation): Mdm2_Ub3 + E2_Ub => Mdm2_Ub4 + E2
   rate = kMdm2PolyUb * Mdm2_Ub3 * E2_Ub
   GO:0016567
21. Mdm2Deubiquitination4 (protein complex formation): Mdm2_Ub4 + Mdm2DUB => Mdm2_Ub3 + Mdm2DUB + Ub
   rate = kactDUBMdm2 * Mdm2_Ub4 * Mdm2DUB
   GO:0016567
22. Mdm2Deubiquitination3 (protein complex formation): Mdm2_Ub3 + Mdm2DUB => Mdm2_Ub2 + Mdm2DUB + Ub
   rate = kactDUBMdm2 * Mdm2_Ub3 * Mdm2DUB
   GO:0016567
23. Mdm2Deubiquitination2 (protein complex formation): Mdm2_Ub2 + Mdm2DUB => Mdm2_Ub + Mdm2DUB + Ub
   rate = kactDUBMdm2 * Mdm2_Ub2 * Mdm2DUB
   GO:0016567
24. Mdm2Deubiquitination1 (protein complex formation): Mdm2_Ub + Mdm2DUB => Mdm2 + Mdm2DUB + Ub
   rate = kactDUBMdm2 * Mdm2_Ub * Mdm2DUB
   GO:0016567
25. Mdm2ProteasomeBinding1 (protein complex formation): Mdm2_Ub4 + Proteasome => Mdm2_Ub4_Proteasome
   rate = kbinProt * Mdm2_Ub4 * Proteasome
   GO:0070628
26. Mdm2Degradation (degradation): Mdm2_Ub4_Proteasome => Proteasome + 4 Ub
   rate = kdegMdm2 * Mdm2_Ub4_Proteasome * kproteff
   GO:0009056
27. p53Synthesis (production): p53_mRNA => p53 + p53_mRNA
   rate = ksynp53 * p53_mRNA
   GO:0006412
28. p53Monoubiquitination (protein complex formation): E2_Ub + Mdm2_p53 => Mdm2_p53_Ub + E2
   rate = kp53Ub * E2_Ub * Mdm2_p53
   GO:0016567
29. p53Polyubiquitination1 (protein complex formation): Mdm2_p53_Ub + E2_Ub => Mdm2_p53_Ub2 + E2
   rate = kp53PolyUb * Mdm2_p53_Ub * E2_Ub
   GO:0016567
30. p53Polyubiquitination2 (protein complex formation): Mdm2_p53_Ub2 + E2_Ub => Mdm2_p53_Ub3 + E2
   rate = kp53PolyUb * Mdm2_p53_Ub2 * E2_Ub
   GO:0016567
31. p53Polyubiquitination3 (protein complex formation): Mdm2_p53_Ub3 + E2_Ub => Mdm2_p53_Ub4 + E2
   rate = kp53PolyUb * Mdm2_p53_Ub3 * E2_Ub
   GO:0016567
32. p53Deubiqutination4 (protein complex formation): Mdm2_p53_Ub4 + p53DUB => Mdm2_p53_Ub3 + p53DUB + Ub
   rate = kactDUBp53 * Mdm2_p53_Ub4 * p53DUB
   GO:0016567
33. p53Deubiquitination3 (protein complex formation): Mdm2_p53_Ub3 + p53DUB => Mdm2_p53_Ub2 + p53DUB + Ub
   rate = kactDUBp53 * Mdm2_p53_Ub3 * p53DUB
   GO:0016567
34. p53Deubiquitination2 (protein complex formation): Mdm2_p53_Ub2 + p53DUB => Mdm2_p53_Ub + p53DUB + Ub
   rate = kactDUBp53 * Mdm2_p53_Ub2 * p53DUB
   GO:0016567
35. p53Deubiquitination1 (protein complex formation): Mdm2_p53_Ub + p53DUB => Mdm2_p53 + p53DUB + Ub
   rate = kactDUBp53 * Mdm2_p53_Ub * p53DUB
   GO:0016567
36. Mdm2GSK3phosphorylation1 (phosphorylation): Mdm2_p53_Ub4 + GSK3b => Mdm2_P1_p53_Ub4 + GSK3b
   rate = kphosMdm2GSK3b * Mdm2_p53_Ub4 * GSK3b
   GO:0016310
37. Mdm2GSK3phosphorylation2 (phosphorylation): Mdm2_p53_Ub4 + GSK3b_p53 => Mdm2_P1_p53_Ub4 + GSK3b_p53
   rate = kphosMdm2GSK3bp53 * Mdm2_p53_Ub4 * GSK3b_p53
   GO:0016310
38. Mdm2GSK3phosphorylation3 (phosphorylation): Mdm2_p53_Ub4 + GSK3b_p53_P => Mdm2_P1_p53_Ub4 + GSK3b_p53_P
   rate = kphosMdm2GSK3bp53 * Mdm2_p53_Ub4 * GSK3b_p53_P
   GO:0016310
39. p53ProteasomeBinding1 (protein complex formation): Mdm2_P1_p53_Ub4 + Proteasome => p53_Ub4_Proteasome + Mdm2
   rate = kbinProt * Mdm2_P1_p53_Ub4 * Proteasome
   GO:0070628
40. Degradationp53_Ub4 (dissociation): p53_Ub4_Proteasome + ATP => 4 Ub + Proteasome + ADP
   rate = kdegp53 * kproteff * p53_Ub4_Proteasome * ATP / (5000 + ATP)
   GO:0030163
41. TauMTbinding (protein complex formation): Tau => MT_Tau
   rate = kbinMTTau * Tau
   GO:0048156, GO:0008017
42. TauMTrelease (dissociation): MT_Tau => Tau
   rate = krelMTTau * MT_Tau
   GO:0043241
43. Tauphosphorylation1 (phosphorylation): GSK3b_p53 + Tau => GSK3b_p53 + Tau_P1
   rate = kphospTauGSK3bp53 * GSK3b_p53 * Tau
   GO:0016310
44. Tauphosphorylation2 (phosphorylation): GSK3b_p53 + Tau_P1 => GSK3b_p53 + Tau_P2
   rate = kphospTauGSK3bp53 * GSK3b_p53 * Tau_P1
   GO:0016310
45. Tauphosphorylation3 (phosphorylation): GSK3b_p53_P + Tau => GSK3b_p53_P + Tau_P1
   rate = kphospTauGSK3bp53 * GSK3b_p53_P * Tau
   GO:0016310
46. Tauphosphorylation4 (phosphorylation): GSK3b_p53_P + Tau_P1 => GSK3b_p53_P + Tau_P2
   rate = kphospTauGSK3bp53 * GSK3b_p53_P * Tau_P1
   GO:0016310
47. Tauphosphorylation5 (phosphorylation): GSK3b + Tau => GSK3b + Tau_P1
   rate = kphospTauGSK3b * GSK3b * Tau
   GO:0016310
48. Tauphosphorylation6 (phosphorylation): GSK3b + Tau_P1 => GSK3b + Tau_P2
   rate = kphospTauGSK3b * GSK3b * Tau_P1
   GO:0016310
49. Taudephosphorylation1 (dephosphorylation): Tau_P2 + PP1 => Tau_P1 + PP1
   rate = kdephospTau * Tau_P2 * PP1
   GO:0016310
50. Taudephosphorylation2 (dephosphorylation): Tau_P1 + PP1 => Tau + PP1
   rate = kdephospTau * Tau_P1 * PP1
   GO:0016310
51. TauP1Aggregation1 (protein complex formation): 2 Tau_P1 => 2 AggTau
   rate = kaggTauP1 * Tau_P1 * (Tau_P1 - 1) * 0.5
   GO:0070841
52. TauP1Aggregation2 (protein complex formation): Tau_P1 + AggTau => 2 AggTau
   rate = kaggTauP1 * Tau_P1 * AggTau
   GO:0070841
53. TauP2Aggregation1 (protein complex formation): 2 Tau_P2 => 2 AggTau
   rate = kaggTauP2 * Tau_P2 * (Tau_P2 - 1) * 0.5
   GO:0070841
54. TauP2Aggregation2 (protein complex formation): Tau_P2 + AggTau => 2 AggTau
   rate = kaggTauP2 * Tau_P2 * AggTau
   GO:0070841
55. TauAggregation1 (protein complex formation): 2 Tau => 2 AggTau
   rate = kaggTau * Tau * (Tau - 1) * 0.5
   GO:0070841
56. TauAggregation2 (protein complex formation): Tau + AggTau => 2 AggTau
   rate = kaggTau * Tau * AggTau
   GO:0070841
57. TangleFormation1 (protein complex formation): 2 AggTau => 2 NFT
   rate = ktangfor * AggTau * (AggTau - 1) * 0.5
   GO:0051787
58. TangleFormation2 (protein complex formation): AggTau + NFT => 2 NFT
   rate = ktangfor * AggTau * NFT
   GO:0051787
59. ProteasomeInhibitionAggTau (inhibition): AggTau + Proteasome => AggTau_Proteasome
   rate = kinhibprot * AggTau * Proteasome
   GO:0008539
60. Abetaproduction1 (production): GSK3b_p53 => Abeta + GSK3b_p53
   rate = kprodAbeta * GSK3b_p53
   GO:0034205
61. Abetaproduction2 (production): GSK3b_p53_P => Abeta + GSK3b_p53_P
   rate = kprodAbeta * GSK3b_p53_P
   GO:0034205
62. ProteasomeInhibitionAbeta (inhibition): AggAbeta + Proteasome => AggAbeta_Proteasome
   rate = kinhibprot * AggAbeta * Proteasome
   GO:0008539
63. AbetaDegradation (degradation): Abeta => Sink
   rate = kdegAbeta * Abeta
   GO:0009056
64. AbetaAggregation1 (protein complex formation): 2 Abeta => AggAbeta
   rate = kaggAbeta * Abeta * (Abeta - 1) * 0.5
   GO:0051787
65. AbetaAggregation2 (protein complex formation): Abeta + AggAbeta => 2 AggAbeta
   rate = kaggAbeta * Abeta * AggAbeta
   GO:0051787
66. AbetaPlaqueFormation1 (protein complex formation): 2 AggAbeta => 2 AbetaPlaque
   rate = kpf * AggAbeta * (AggAbeta - 1) * 0.5
   GO:0005914
67. AbetaPlaqueFormation2 (protein complex formation): AggAbeta + AbetaPlaque => 2 AbetaPlaque
   rate = kpf * AggAbeta * AbetaPlaque
   GO:0005914
68. p53transcriptionViaAbeta (transcription): Abeta => p53_mRNA + Abeta
   rate = ksynp53mRNAAbeta * Abeta
   GO:0006351
69. DNAdamage: (nothing) => damDNA
   modifier: IR (raises the rate)
   rate = kdam * IR
   GO:0006950
70. DNArepair (degradation): damDNA => Sink
   rate = krepair * damDNA
   GO:0006281
71. ATMactivation (biochemical reaction): damDNA + ATMI => damDNA + ATMA
   rate = kactATM * damDNA * ATMI
   GO:0006974
72. p53phosphorylation (phosphorylation): p53 + ATMA => p53_P + ATMA
   rate = kphosp53 * p53 * ATMA
   GO:0016310
73. p53dephosphorylation (dephosphorylation): p53_P => p53
   rate = kdephosp53 * p53_P
   GO:0016310
74. Mdm2phosphorylation (phosphorylation): Mdm2 + ATMA => Mdm2_P + ATMA
   rate = kphosMdm2 * Mdm2 * ATMA
   GO:0016310
75. Mdm2dephosphorylation (dephosphorylation): Mdm2_P => Mdm2
   rate = kdephosMdm2 * Mdm2_P
   GO:0016310
76. Mdm2PUbiquitination (protein complex formation): Mdm2_P + E2_Ub => Mdm2_P_Ub + E2
   rate = kMdm2PUb * Mdm2_P * E2_Ub
   GO:0016567
77. Mdm2PpolyUbiquitination1 (protein complex formation): Mdm2_P_Ub + E2_Ub => Mdm2_P_Ub2 + E2
   rate = kMdm2PolyUb * Mdm2_P_Ub * E2_Ub
   GO:0016567
78. Mdm2PpolyUbiquitination2 (protein complex formation): Mdm2_P_Ub2 + E2_Ub => Mdm2_P_Ub3 + E2
   rate = kMdm2PolyUb * Mdm2_P_Ub2 * E2_Ub
   GO:0016567
79. Mdm2PpolyUbiquitination3 (protein complex formation): Mdm2_P_Ub3 + E2_Ub => Mdm2_P_Ub4 + E2
   rate = kMdm2PolyUb * Mdm2_P_Ub3 * E2_Ub
   GO:0016567
80. Mdm2PDeubiquitination4 (protein complex formation): Mdm2_P_Ub4 + Mdm2DUB => Mdm2_P_Ub3 + Mdm2DUB + Ub
   rate = kactDUBMdm2 * Mdm2_P_Ub4 * Mdm2DUB
   GO:0016579
81. Mdm2PDeubiquitination3 (protein complex formation): Mdm2_P_Ub3 + Mdm2DUB => Mdm2_P_Ub2 + Mdm2DUB + Ub
   rate = kactDUBMdm2 * Mdm2_P_Ub3 * Mdm2DUB
   GO:0016579
82. Mdm2PDeubiquitination2 (protein complex formation): Mdm2_P_Ub2 + Mdm2DUB => Mdm2_P_Ub + Mdm2DUB + Ub
   rate = kactDUBMdm2 * Mdm2_P_Ub2 * Mdm2DUB
   GO:0016579
83. Mdm2PDeubiquitination1 (protein complex formation): Mdm2_P_Ub + Mdm2DUB => Mdm2_P + Mdm2DUB + Ub
   rate = kactDUBMdm2 * Mdm2_P_Ub * Mdm2DUB
   GO:0016579
84. Mdm2PProteasomeBinding1 (protein complex formation): Mdm2_P_Ub4 + Proteasome => Mdm2_P_Ub4_Proteasome
   rate = kbinProt * Mdm2_P_Ub4 * Proteasome
   GO:0070628
85. Mdm2PDegradation (degradation): Mdm2_P_Ub4_Proteasome => Proteasome + 4 Ub
   rate = kdegMdm2 * Mdm2_P_Ub4_Proteasome * kproteff
   GO:0009056
86. ATMInactivation (biochemical reaction): ATMA => ATMI
   rate = kinactATM * ATMA
   GO:0006464
87. AggAbetaROSproduction1 (production): AggAbeta => AggAbeta + ROS
   rate = kgenROSAbeta * AggAbeta
   GO:0052064
88. AggAbetaROSproduction2 (production): AggAbeta_Proteasome => AggAbeta_Proteasome + ROS
   rate = kgenROSAbeta * AggAbeta_Proteasome
   GO:0052064
89. ROSDNAdamage (biochemical reaction): ROS => ROS + damDNA
   rate = kdamROS * ROS
   GO:0034614
90. basalROSDNAdamage (biochemical reaction): basalROS => basalROS + damDNA
   rate = kdamBasalROS * basalROS
   GO:0034614
91. TauSynthesis (production): Source => Tau
   rate = ksynTau * Source
   GO:0006412
92. TauProteasomeBinding (protein complex formation): Tau + Proteasome => Proteasome_Tau
   rate = kbinTauProt * Tau * Proteasome
   GO:0070628
93. Tau20SProteasomeDegradation (degradation): Proteasome_Tau => Proteasome
   rate = kdegTau20SProt * Proteasome_Tau
   GO:0009056

Rules and equations
- IR = {25 if time >= 3600 and time <= 3660; otherwise 0}
- tot_mdm2 = Mdm2 + Mdm2_p53 + Mdm2_P + Mdm2_p53_Ub + Mdm2_p53_Ub2 + Mdm2_p53_Ub3 + Mdm2_p53_Ub4 + Mdm2_P1_p53_Ub4 + Mdm2_Ub + Mdm2_Ub2 + Mdm2_Ub3 + Mdm2_Ub4 + Mdm2_P_Ub + Mdm2_P_Ub2 + Mdm2_P_Ub3 + Mdm2_P_Ub4 + Mdm2_Ub4_Proteasome + Mdm2_P_Ub4_Proteasome
- tot_p53 = p53 + Mdm2_p53 + p53_P + Mdm2_p53_Ub + Mdm2_p53_Ub2 + Mdm2_p53_Ub3 + Mdm2_p53_Ub4 + Mdm2_P1_p53_Ub4 + p53_Ub4_Proteasome

Parameters
ksynp53mRNA = 0.001; kdegp53mRNA = 0.0001; ksynMdm2mRNA = 0.0005; kdegMdm2mRNA = 0.0005; ksynMdm2mRNAGSK3bp53 = 0.0007; ksynp53 = 0.007; kdegp53 = 0.005; kbinMdm2p53 = 0.001155; krelMdm2p53 = 1.155e-05; kbinGSK3bp53 = 2e-06; krelGSK3bp53 = 0.002; ksynMdm2 = 0.000495
kdegMdm2 = 0.01; kbinE1Ub = 0.0002; kbinE2Ub = 0.001; kp53Ub = 5e-05; kp53PolyUb = 0.01; kbinProt = 2e-06; kactDUBp53 = 1e-07; kactDUBProtp53 = 0.0001; kactDUBMdm2 = 1e-07; kMdm2Ub = 4.56e-06; kMdm2PUb = 6.84e-06; kMdm2PolyUb = 0.00456
kdam = 0.08; krepair = 2e-05; kactATM = 0.0001; kinactATM = 0.0005; kphosp53 = 0.0002; kdephosp53 = 0.5; kphosMdm2 = 2; kdephosMdm2 = 0.5; kphosMdm2GSK3b = 0.005; kphosMdm2GSK3bp53 = 0.5; kphospTauGSK3bp53 = 0.1; kphospTauGSK3b = 0.0002
kdephospTau = 0.01; kbinMTTau = 0.1; krelMTTau = 0.0001; ksynTau = 8e-05; kbinTauProt = 1.925e-07; kdegTau20SProt = 0.01; kaggTau = 1e-08; kaggTauP1 = 1e-08; kaggTauP2 = 1e-07; ktangfor = 0.001; kprodAbeta = 5e-05; kinhibprot = 1e-05
kdegAbeta = 0.0001; kaggAbeta = 1e-08; kpf = 0.001; ksynp53mRNAAbeta = 1e-05; kdamROS = 1e-05; kdamBasalROS = 1e-09; kgenROSAbeta = 1e-05; kproteff = 1

This is Proctor2010 - a link between GSK3 and p53 in Alzheimer's Disease (BioModels BIOMD0000000286).

Organism: Mammalia
Publication: PMID 20181016
Annotated as: KEGG ko05010, GO:0030330, GO:0070841

This is the model described the article:
GSK3 and p53 - is there a link in Alzheimer's disease?
Carole J Proctor and Douglas A Gray Molecular Neurodegeneration 2010, 5:7; doi: 10.1186/1750-1326-5-7
Abstract:
Background: Recent evidence suggests that glycogen synthase kinase-3beta (GSK3beta) is implicated in both sporadic and familial forms of Alzheimer's disease. The transcription factor, p53 also plays a role and has been linked to an increase in tau hyperphosphorylation although the effect is indirect. There is also evidence that GSK3beta and p53 interact and that the activity of both proteins is increased as a result of this interaction. Under normal cellular conditions, p53 is kept at low levels by Mdm2 but when cells are stressed, p53 is stabilised and may then interact with GSK3beta. We propose that this interaction has an important contribution to cellular outcomes and to test this hypothesis we developed a stochastic simulation model.
Results: The model predicts that high levels of DNA damage leads to increased activity of p53 and GSK3beta and low levels of aggregation but if DNA damage is repaired, the aggregates are eventually cleared. The model also shows that over long periods of time, aggregates may start to form due to stochastic events leading to increased levels of ROS and damaged DNA. This is followed by increased activity of p53 and GSK3beta and a vicious cycle ensues.
Conclusions: Since p53 and GSK3beta are both involved in the apoptotic pathway, and GSK3beta overactivity leads to increased levels of plaques and tangles, our model might explain the link between protein aggregation and neuronal loss in neurodegeneration.
Notes: The original model submitted by the author had events in it. Since, this model is intended for Stochastic Simulation run and Copasi cannot handle events in Stochastic run, I have replaced the events with piecewise assignment rule. -Viji
This model is an extension of Proctor_p53_Mdm2_ATM ( BIOMD0000000188 ).